A biochemical reaction

Equation:
L-Arginine <=> Agmatine + CO2

Compounds:
* CO2 (C00011, CO2)
* L-Arginine (C00062, C6H14N4O2)
* Agmatine (C00179, C5H14N4)

Substrate-product pairs:
* L-Arginine / Agmatine (RC00299)

Pathways:
* Arginine and proline metabolism (map00330)
* Metabolic pathways (map01100)
* Biosynthesis of secondary metabolites (map01110)

Modules:
* Polyamine biosynthesis, arginine => agmatine => putrescine => spermidine (M00133)

Name of this reaction: L-arginine carboxy-lyase (agmatine-forming)
KEGG reaction R00566

Enzymes:
* arginine decarboxylase (EC 4.1.1.19)

Orthologs:
* arginine decarboxylase (K01583): human AZIN2; Arabidopsis ADC1, ADC2
* arginine decarboxylase (adiA, K01584): E. coli adiA
* arginine decarboxylase (speA, K01585): E. coli speA
* arginine decarboxylase (pdaD, K02626)

Cross-references:
* RHEA: 17644
